Prospective application of lncRNAs in the treatment of diabetic wounds
LncRNAs associated with oxidative stress in diabetic wound healing: Regulatory mechanisms and application prospects. Qinzhi Yang, et al. Theranostics. 2023;13(11). PMC10334824, F5

Prospective application of lncRNAs in the treatment of diabetic wounds. (a) Stem cell therapy promotes diabetic wound healing. LncRNA MALAT1 acts as a sponge for miR-205-5p to promote the repairing effect of epidermal stem cells (ESCs) on DFUs. Exosomes secreted from different sources (ADSCs) (MSCs) contain lncRNA H19 to accelerate wound healing through two different pathways. lncRNA ANRIL is involved in the induction of tissue epithelial-mesenchymal transition (EMT). (b) Autologous blood transfusion. H19 accelerates fibroblast activation by recruiting ezh2-mediated histone methylation and regulating the HIF-1α signalling pathway, thereby enhancing autologous blood transfusion and promoting postoperative wound healing in diabetic mice. (c) Clinical studies of lncRNA-based drugs. Most drugs have potential lncRNA binding sites. Melatonin attenuates diabetic cardiomyopathy (DCM) by inhibiting lncRNA malat1-mediated NLRP3 inflammatory vesicles and the TGF-β1/Smad signalling pathway. (d) LncRNA drug delivery system. The use of different nanoparticles and extracellular vesicles (EVs) as carriers of lncRNA complexes for exogenous supplementation or inhibition of related lncRNAs to restore normal expression levels and accelerate diabetic wound healing

Possible Homo sapiens genes, matched automatically to the figure's text: MALAT1, H19, EZH2, SOX9, PTEN, PROX1, NLRP3, HOTAIR
